# TCE epoxide <=> Dichloroacetyl chloride
KEGG reaction R07102

## Equation
TCE epoxide <=> Dichloroacetyl chloride

## Compounds
- TCE epoxide (C11148, C2HCl3O)
- Dichloroacetyl chloride (C14867, C2HCl3O)

## Substrate-product pairs
- TCE epoxide / Dichloroacetyl chloride (RC03027)

## Pathways
- Metabolism of xenobiotics by cytochrome P450 (map00980)
